Silibinin alleviates intestinal inflammation via inhibiting JNK signaling in Drosophila
Silibinin alleviates intestinal inflammation via inhibiting JNK signaling in Drosophila . La Yan, et al. Front Pharmacol. 2023;14:1246960. PMC10539474, F7

Schematic model for SIL alleviates intestinal inflammation in Drosophila. SIL inhibits the overproliferation of ISCs, improves intestinal function and attenuates intestinal inflammatory injury by inhibiting the JNK signaling pathway.

Automatic matches of the figure's words to Drosophila melanogaster gene names (unchecked): Con, ec, ee, eb
